Mazumdar2008 - Genome-scale metabolic network of Porphyromonas gingivalis (iVM679) (BioModels MODEL1507180038): genome-scale metabolic model of Porphyromonas gingivalis
Mazumdar2008 - Genome-scale metabolic network of Porphyromonas gingivalis (iVM679)
This model is described in the article:
Metabolic network model of a human oral pathogen.
Mazumdar V, Snitkin ES, Amar S, Segrè D.
J. Bacteriol. 2009 Jan; 191(1): 74-90
The microbial community present in the human mouth is engaged in a complex network of diverse metabolic activities. In addition to serving as energy and building-block sources, metabolites are key players in interspecies and host-pathogen interactions. Metabolites are also implicated in triggering the local inflammatory response, which can affect systemic conditions such as atherosclerosis, obesity, and diabetes. While the genome of several oral pathogens has been sequenced, quantitative understanding of the metabolic functions of any oral pathogen at the system level has not been explored yet. Here we pursue the computational construction and analysis of the genome-scale metabolic network of Porphyromonas gingivalis, a gram-negative anaerobe that is endemic in the human population and largely responsible for adult periodontitis. Integrating information from the genome, online databases, and literature screening, we built a stoichiometric model that encompasses 679 metabolic reactions. By using flux balance approaches and automated network visualization, we analyze the growth capacity under amino-acid-rich medium and provide evidence that amino acid preference and cytotoxic by-product secretion rates are suitably reproduced by the model. To provide further insight into the basic metabolic functions of P. gingivalis and suggest potential drug targets, we study systematically how the network responds to any reaction knockout. We focus specifically on the lipopolysaccharide bios

The model has 678 reactions, 631 metabolites and 0 genes. Metabolites by compartment: cytoplasm 554, extracellular 77.

Subsystems (reactions, genes):
- Reactions with no subsystem: 524, 0
- Exchange and demand reactions: 79, 0
- Transport reactions: 75, 0

Biomass reaction Biomass: 0.05 5mthf + 5e-05 accoa + 0.488 ala-L + 0.001 amp + 0.281 arg-L + 0.229 asn-L + 0.229 asp-L + 45.7318 atp + 6e-06 btn + 0.027907 clpn_HP + 6e-06 coa + 0.126 ctp + 0.087 cys-L + 0.0247 datp + 0.0254 dctp + 0.0254 dgtp + 0.0247 dttp + 1e-05 fad + 0.25 gln-L + 0.25 glu-L + 0.582 gly + 0.203 gtp + 45.5608 h2o + 0.09 his-L + 0.276 ile-L + 0.428 leu-L + 0.0028 lps_PG1 + 0.0028 lps_PG2 + 0.0028 lps_PG3 + 0.326 lys-L + 0.146 met-L + 6e-06 mqn6 + 0.00215 nad + 5e-05 nadh + 0.00013 nadp + 0.0004 nadph + 0.074894 pe_HP + 0.0276 peptido_EC + 0.016354 pg_HP + 0.176 phe-L + 6e-06 pheme + 0.21 pro-L + 0.003374 ps_HP + 0.205 ser-L + 3e-06 succoa + 6e-06 thm + 0.241 thr-L + 0.054 trp-L + 0.131 tyr-L + 0.003 udpg + 0.136 utp + 0.402 val-L => 45.5608 adp + 45.5608 h + 45.5628 pi + 0.7302 ppi